Reaction: aldehydo-D-mannose (MNXM1105806) + H(+) (MNXM1) + C80 dolichol phosphate (MNXM731232) = a dolichyl beta-D-mannosyl phosphate (MNXM733599) + H2O (WATER)
Mass and charge balanced.
Compounds:
- aldehydo-D-mannose (MNXM1105806; chebi:37675), C6H12O6, charge 0, SMILES O=C[C@@H](O)[C@@H](O)[C@H](O)[C@H](O)CO
- H(+) (MNXM1; mnx:PROTON), H, charge 1, SMILES [H+]
- C80 dolichol phosphate (MNXM731232; metacycM:CPD-17833), C80H131O4P, charge -2, SMILES CC(C)=CCC/C(C)=C/CC/C(C)=C/CC/C(C)=C\CC/C(C)=C\CC/C(C)=C\CC/C(C)=C\CC/C(C)=C\CC/C(C)=C\CC/C(C)=C\CC/C(C)=C\CC/C(C)=C\CC/C(C)=C\CC/C(C)=C\CC/C(C)=C\CCC(C)CCOP(=O)([O-])[O-]
- a dolichyl beta-D-mannosyl phosphate (MNXM733599; metacycM:CPD-171), C86H142O9P, charge -1, SMILES CC(C)=CCC/C(C)=C/CC/C(C)=C/CC/C(C)=C\CC/C(C)=C\CC/C(C)=C\CC/C(C)=C\CC/C(C)=C\CC/C(C)=C\CC/C(C)=C\CC/C(C)=C\CC/C(C)=C\CC/C(C)=C\CC/C(C)=C\CC/C(C)=C\CCC(C)CCOP(=O)([O-])O[C@@H]1O[C@H](CO)[C@@H](O)[C@H](O)[C@@H]1O
- H2O (WATER; mnx:WATER), H2O, charge 0, SMILES [H]O[H]

The same reaction in each source database:
- MetaCyc: a dolichyl beta-D-mannosyl phosphate + H2O => a dolichyl phosphate + D-mannose + H+
- ModelSEED: H2O + CPD-171 = H+ + DOLICHOLP + MANNOSE

Names: mannosylphosphodolichol phosphodiesterase; 3.1.4.49-RXN.c; dolichyl-beta-D-mannosyl-phosphate dolichylphosphohydrolase; dolichylphosphate-mannose phosphodiesterase
EC numbers: 3.1.4.49 (dolichylphosphate-mannose phosphodiesterase)
Source identifiers: MetaCyc 3.1.4.49-RXN, ModelSEED rxn17878
MetaNetX MNXR115304
